Equation: cis-zeatin + UDP-alpha-D-glucose = O-beta-D-glucosyl-cis-zeatin + UDP + H(+)
Participants:
- cis-zeatin: CHEBI:46570; formula C10H13N5O, charge 0; SMILES C/C(=C/CNc1ncnc2[nH]cnc12)CO
- UDP-alpha-D-glucose [UDP-α-D-glucose(2−)]: CHEBI:58885; formula C15H22N2O17P2, charge -2; SMILES O=c1ccn([C@@H]2O[C@H](COP(=O)([O-])OP(=O)([O-])O[C@H]3O[C@H](CO)[C@@H](O)[C@H](O)[C@H]3O)[C@@H](O)[C@H]2O)c(=O)[nH]1
- O-beta-D-glucosyl-cis-zeatin [O-β-D-glucosyl-cis-zeatin]: CHEBI:29043; formula C16H23N5O6, charge 0; SMILES C/C(=C/CNc1ncnc2[nH]cnc12)CO[C@@H]1O[C@H](CO)[C@@H](O)[C@H](O)[C@H]1O
- UDP [UDP(3−)]: CHEBI:58223; formula C9H11N2O12P2, charge -3; SMILES O=c1ccn([C@@H]2O[C@H](COP(=O)([O-])OP(=O)([O-])[O-])[C@@H](O)[C@H]2O)c(=O)[nH]1
- H(+) [hydron]: CHEBI:15378; formula H, charge 1; SMILES [H+]
Reaction SMILES (left to right): C/C(=C/CNC1=C2N=CNC2=NC=N1)CO.O=C1C=CN([C@@H]2O[C@H](COP(=O)([O-])OP(=O)([O-])O[C@H]3O[C@H](CO)[C@@H](O)[C@H](O)[C@H]3O)[C@@H](O)[C@H]2O)C(=O)N1>>C/C(=C/CNC1=C2N=CNC2=NC=N1)CO[C@@H]1O[C@H](CO)[C@@H](O)[C@H](O)[C@H]1O.O=C1C=CN([C@@H]2O[C@H](COP(=O)([O-])OP(=O)([O-])[O-])[C@@H](O)[C@H]2O)C(=O)N1.[H+]
Status: approved, chemically balanced.

Enzymes curated in Swiss-Prot (3 proteins, 2 organisms):
- Zea mays (Maize): CISZOG2 (Q8RXA5; experimental; PMID:12644686); CISZOG1 (Q93XP7; experimental; PMID:11331778)
- Sorghum bicolor (Sorghum) (Sorghum vulgare): SB20O07.14 (Q6JAH0)

Literature: PMID:11331778, PMID:12644686

Enzyme classification: EC 2.4.1.215, cis-zeatin O-beta-D-glucosyltransferase
Gene Ontology function: GO:0050502 cis-zeatin O-beta-D-glucosyltransferase activity
Cross-references: MetaCyc RXN-4735; KEGG R07260
Rhea entry RHEA:20681.
